Reaction: lesqueroloyl-CoA + NADP(+) = trans-lesqueroloyl-CoA + H(+) + NADPH
Mass and charge balanced.
Compounds:
- lesqueroloyl-CoA (MNXM148324; metacycM:CPD-15366), C41H68N7O18P3S, charge -4, SMILES CCCCCC[C@@H](O)C/C=C\CCCCCCCCCC(=O)SCCNC(=O)CCNC(=O)[C@H](O)C(C)(C)COP(=O)([O-])OP(=O)([O-])OC[C@H]1O[C@@H](N2C=NC3=C2N=CN=C3N)[C@H](O)[C@@H]1OP(=O)([O-])[O-]
- NADP(+) (MNXM5; chebi:58349), C21H25N7O17P3, charge -3, SMILES NC(=O)C1=CC=C[N+]([C@@H]2O[C@H](COP(=O)([O-])OP(=O)([O-])OC[C@H]3O[C@@H](N4C=NC5=C4N=CN=C5N)[C@H](OP(=O)([O-])[O-])[C@@H]3O)[C@@H](O)[C@H]2O)=C1
- trans-lesqueroloyl-CoA (MNXM148519; metacycM:CPD-15370), C41H66N7O18P3S, charge -4, SMILES CCCCCC[C@@H](O)C/C=C\CCCCCCC/C=C/C(=O)SCCNC(=O)CCNC(=O)[C@H](O)C(C)(C)COP(=O)([O-])OP(=O)([O-])OC[C@H]1O[C@@H](N2C=NC3=C2N=CN=C3N)[C@H](O)[C@@H]1OP(=O)([O-])[O-]
- H(+) (MNXM1; mnx:PROTON), H, charge 1, SMILES [H+]
- NADPH (MNXM738702; chebi:57783), C21H26N7O17P3, charge -4, SMILES NC(=O)C1=CN([C@@H]2O[C@H](COP(=O)([O-])OP(=O)([O-])OC[C@H]3O[C@@H](N4C=NC5=C4N=CN=C5N)[C@H](OP(=O)([O-])[O-])[C@@H]3O)[C@@H](O)[C@H]2O)C=CC1

The same reaction in each source database:
- MetaCyc: trans-lesqueroloyl-CoA + NADPH + H+ => lesqueroloyl-CoA + NADP+
- ModelSEED: NADPH + H+ + trans-lesqueroloyl-CoA = NADP + lesqueroloyl-CoA

Names: trans-lesqueroloyl-CoA reductase; very-long-chain enoyl-CoA reductase
EC numbers: 1.3.1.93 (very-long-chain enoyl-CoA reductase)
Source identifiers: MetaCyc RXN-14495, ModelSEED rxn43302
MetaNetX MNXR118718
